Escin
Mus musculus, Comparative Toxicogenomics Database, MeSH D004928

Escin results in increased expression of protein:
- Becn1, Gclc, Gclm, Hmox1, Keap1, Nfe2l2, Nqo1, Srebf1 (PMID 36905866)

Escin results in increased expression of mRNA:
- Acaca, Srebf1 (PMID 36905866)

Escin results in decreased expression of mRNA:
- Fas (PMID 36905866)

Interactions in context:
- ATG5 protein affects the reaction [Escin inhibits the reaction [Dietary Fats results in increased expression of ACACA mRNA]] (PMID 36905866)
- Escin inhibits the reaction [Dietary Fats results in increased expression of ACACA mRNA] (PMID 36905866)
- NFE2L2 protein affects the reaction [Escin inhibits the reaction [Dietary Fats results in increased expression of ACACA mRNA]] (PMID 36905866)
- ATG5 protein affects the reaction [Escin inhibits the reaction [Dietary Fats results in decreased expression of ACOX1 mRNA]] (PMID 36905866)
- Escin inhibits the reaction [Dietary Fats results in decreased expression of ACOX1 mRNA] (PMID 36905866)
- NFE2L2 protein affects the reaction [Escin inhibits the reaction [Dietary Fats results in decreased expression of ACOX1 mRNA]] (PMID 36905866)
- ATG5 protein affects the reaction [Escin inhibits the reaction [Dietary Fats results in decreased expression of CPT1A mRNA]] (PMID 36905866)
- ATG5 protein affects the reaction [Escin inhibits the reaction [Dietary Fats results in decreased expression of CPT2 mRNA]] (PMID 36905866)
- ATG5 protein affects the reaction [Escin inhibits the reaction [Dietary Fats results in decreased expression of PPARA mRNA]] (PMID 36905866)
- ATG5 protein affects the reaction [Escin inhibits the reaction [Dietary Fats results in decreased expression of PPARA protein]] (PMID 36905866)
- ATG5 protein affects the reaction [Escin inhibits the reaction [Dietary Fats results in increased expression of FAS mRNA]] (PMID 36905866)
- ATG5 protein affects the reaction [Escin inhibits the reaction [Dietary Fats results in increased expression of GPT protein]] (PMID 36905866)
- ATG5 protein affects the reaction [Escin inhibits the reaction [Dietary Fats results in increased expression of SQSTM1 protein]] (PMID 36905866)
- ATG5 protein affects the reaction [Escin inhibits the reaction [Dietary Fats results in increased expression of SREBF1 mRNA]] (PMID 36905866)
- ATG5 protein affects the reaction [Escin inhibits the reaction [Dietary Fats results in increased expression of SREBF1 protein]] (PMID 36905866)
- ATG5 protein affects the reaction [Escin promotes the reaction [Dietary Fats results in increased lipidation of MAP1LC3B protein]] (PMID 36905866)
- Escin inhibits the reaction [Dietary Fats results in decreased expression of ATG5 protein] (PMID 36905866)
- Escin inhibits the reaction [tyloxapol results in decreased expression of ATG5 protein] (PMID 36905866)
- NFE2L2 protein affects the reaction [Escin inhibits the reaction [Dietary Fats results in decreased expression of ATG5 protein]] (PMID 36905866)
- Escin inhibits the reaction [Dietary Fats results in decreased expression of ATG7 protein] (PMID 36905866)
- Escin inhibits the reaction [tyloxapol results in decreased expression of ATG7 protein] (PMID 36905866)
- NFE2L2 protein affects the reaction [Escin inhibits the reaction [Dietary Fats results in decreased expression of ATG7 protein]] (PMID 36905866)
- Escin inhibits the reaction [Dietary Fats results in decreased expression of BECN1 protein] (PMID 36905866)
- Escin inhibits the reaction [tyloxapol results in decreased expression of BECN1 protein] (PMID 36905866)
- NFE2L2 protein affects the reaction [Escin inhibits the reaction [Dietary Fats results in decreased expression of BECN1 protein]] (PMID 36905866)
- Escin inhibits the reaction [Dietary Fats results in decreased expression of CPT1A mRNA] (PMID 36905866)
- NFE2L2 protein affects the reaction [Escin inhibits the reaction [Dietary Fats results in decreased expression of CPT1A mRNA]] (PMID 36905866)
- Escin inhibits the reaction [Dietary Fats results in decreased expression of CPT2 mRNA] (PMID 36905866)
- NFE2L2 protein affects the reaction [Escin inhibits the reaction [Dietary Fats results in decreased expression of CPT2 mRNA]] (PMID 36905866)
- Escin inhibits the reaction [Dietary Fats results in increased expression of FAS mRNA] (PMID 36905866)
- NFE2L2 protein affects the reaction [Escin inhibits the reaction [Dietary Fats results in increased expression of FAS mRNA]] (PMID 36905866)
- Escin inhibits the reaction [Dietary Fats results in decreased expression of GCLC protein] (PMID 36905866)
- Escin inhibits the reaction [tyloxapol results in decreased expression of GCLC protein] (PMID 36905866)
- NFE2L2 protein affects the reaction [Escin inhibits the reaction [Dietary Fats results in decreased expression of GCLC protein]] (PMID 36905866)
- Escin inhibits the reaction [Dietary Fats results in decreased expression of GCLM protein] (PMID 36905866)
- NFE2L2 protein affects the reaction [Escin inhibits the reaction [Dietary Fats results in decreased expression of GCLM protein]] (PMID 36905866)
- Escin inhibits the reaction [Dietary Fats results in increased expression of GPT protein] (PMID 36905866)
- Escin inhibits the reaction [tyloxapol results in increased expression of GPT protein] (PMID 36905866)
- NFE2L2 protein affects the reaction [Escin inhibits the reaction [Dietary Fats results in increased expression of GPT protein]] (PMID 36905866)
- Escin inhibits the reaction [Dietary Fats results in decreased expression of HMOX1 protein] (PMID 36905866)
- NFE2L2 protein affects the reaction [Escin inhibits the reaction [Dietary Fats results in decreased expression of HMOX1 protein]] (PMID 36905866)
- Escin inhibits the reaction [Dietary Fats results in increased expression of KEAP1 protein] (PMID 36905866)
- Escin inhibits the reaction [tyloxapol results in increased expression of KEAP1 protein] (PMID 36905866)
- NFE2L2 protein affects the reaction [Escin inhibits the reaction [Dietary Fats results in increased expression of KEAP1 protein]] (PMID 36905866)
- Escin inhibits the reaction [tyloxapol results in increased lipidation of MAP1LC3B protein] (PMID 36905866)
- Escin promotes the reaction [Dietary Fats results in increased lipidation of MAP1LC3B protein] (PMID 36905866)
- NFE2L2 protein affects the reaction [Escin promotes the reaction [Dietary Fats results in increased lipidation of MAP1LC3B protein]] (PMID 36905866)
- Escin inhibits the reaction [Dietary Fats results in decreased expression of NFE2L2 protein] (PMID 36905866)
- NFE2L2 protein affects the reaction [Escin inhibits the reaction [Dietary Fats results in decreased expression of NQO1 protein]] (PMID 36905866)
- NFE2L2 protein affects the reaction [Escin inhibits the reaction [Dietary Fats results in decreased expression of PPARA mRNA]] (PMID 36905866)
- NFE2L2 protein affects the reaction [Escin inhibits the reaction [Dietary Fats results in decreased expression of PPARA protein]] (PMID 36905866)
- NFE2L2 protein affects the reaction [Escin inhibits the reaction [Dietary Fats results in increased expression of SQSTM1 protein]] (PMID 36905866)
- NFE2L2 protein affects the reaction [Escin inhibits the reaction [Dietary Fats results in increased expression of SREBF1 mRNA]] (PMID 36905866)
- NFE2L2 protein affects the reaction [Escin inhibits the reaction [Dietary Fats results in increased expression of SREBF1 protein]] (PMID 36905866)
- Escin inhibits the reaction [Dietary Fats results in decreased expression of NQO1 protein] (PMID 36905866)
- Escin inhibits the reaction [Dietary Fats results in decreased expression of PPARA mRNA] (PMID 36905866)
- Escin inhibits the reaction [Dietary Fats results in decreased expression of PPARA protein] (PMID 36905866)
- Escin inhibits the reaction [tyloxapol results in decreased expression of PPARA protein] (PMID 36905866)
- Escin inhibits the reaction [Dietary Fats results in increased expression of SQSTM1 protein] (PMID 36905866)
- Escin inhibits the reaction [tyloxapol results in increased expression of SQSTM1 protein] (PMID 36905866)
- Escin inhibits the reaction [Dietary Fats results in increased expression of SREBF1 mRNA] (PMID 36905866)
- Escin inhibits the reaction [Dietary Fats results in increased expression of SREBF1 protein] (PMID 36905866)
- Escin inhibits the reaction [tyloxapol results in increased expression of SREBF1 protein] (PMID 36905866)

Effects on cell and tissue processes:
- ATG5 protein affects the reaction [Escin inhibits the reaction [Dietary Fats results in increased lipid droplet formation]], in Liver (PMID 36905866)
- Escin inhibits the reaction [Dietary Fats results in increased lipid droplet formation], in Liver (PMID 36905866)
- Escin inhibits the reaction [tyloxapol results in increased lipid droplet formation], in Liver (PMID 36905866)
- NFE2L2 protein affects the reaction [Escin inhibits the reaction [Dietary Fats results in increased lipid droplet formation]], in Liver (PMID 36905866)
- Escin inhibits the reaction [Oxygen deficiency results in increased negative regulation of ATP biosynthetic process], in Myocytes, Cardiac, Cell Line (PMID 28942281)
- ATG5 protein affects the reaction [Escin inhibits the reaction [[Dietary Fats affects triglyceride metabolic process] which results in increased abundance of Triglycerides]], in Liver (PMID 36905866)
- Escin inhibits the reaction [[Dietary Fats affects triglyceride metabolic process] which results in increased abundance of Triglycerides], in Liver (PMID 36905866)
- Escin inhibits the reaction [[tyloxapol affects triglyceride metabolic process] which results in increased abundance of Triglycerides], in Liver (PMID 36905866)
- NFE2L2 protein affects the reaction [Escin inhibits the reaction [[Dietary Fats affects triglyceride metabolic process] which results in increased abundance of Triglycerides]], in Liver (PMID 36905866)
